Hydrolysis of arginine: reactions of human microbiome metabolites

Source: MiMeDB, the Microbial Metabolites Database

Reactions (main precursor => main product)
L-Arginine => Ornithine; enzyme: Arginase; found in 1 microbe